L-serine biosynthetic process (Dmel)
GO-CAM causal activity model. Organism: Drosophila melanogaster.

Activities:
1. phosphoglycerate kinase activity, enabled by Pgk [GO_REF:0000024]
   occurs in: cytosol [GO_REF:0000024]
   output: 3-phosphonato-D-glycerate(3-)
   part of: glycolytic process [PMID 37011211]
2. phosphoglycerate dehydrogenase activity, enabled by Phgdh [GO_REF:0000024]
   3-phosphonato-D-glycerate(3-) => 3-phosphonatooxypyruvate(3-)
   occurs in: cytosol [GO_REF:0000111]
   part of: L-serine biosynthetic process [GO_REF:0000024]
3. O-phospho-L-serine:2-oxoglutarate transaminase activity, enabled by Psat [GO_REF:0000024]
   3-phosphonatooxypyruvate(3-) + L-glutamate(1-) => O-phosphonato-L-serine(2-) + 2-oxoglutarate(2-) [GO_REF:0000024]
   occurs in: cytosol [GO_REF:0000024]
   part of: L-serine biosynthetic process [GO_REF:0000024]
4. L-phosphoserine phosphatase activity, enabled by aay [GO_REF:0000024]
   O-phosphonato-L-serine(2-) => L-serine zwitterion [GO_REF:0000024]
   occurs in: cytosol [GO_REF:0000024]
   part of: L-serine biosynthetic process [PMID 29915051]

Gene products: Pgk, Phgdh, Psat, aay